One subsystem of OptFlux repository model iBP722, a genome-scale metabolic model of an organism that the file does not name: 1 reaction and 1 gene.
The model file names no subsystems; reactions are grouped by the subsystem or pathway that their identifiers have in BiGG, VMH, KEGG or MetaCyc, so a group may be only a fragment of its pathway.

1. biotin-carboxyl-carrier-protein:carbon-dioxide ligase (ADP-forming), EC 6.3.4.14
   Holo-[carboxylase] + ATP + Carbonic acid <=> ADP + Orthophosphate + Carboxybiotin-carboxyl-carrier protein  (cytosol)
   Genes: Asuc_0643

Subsystem: Fatty acid biosynthesis